The Omega3 Fatty Acid Desaturase 3/Putative Transporter (FAD3) Family (TC 9.A.76)
============================================================

Transporter Classification Database family. Class 9: Incompletely Characterized Transport Systems; subclass 9.A: Recognized transporters of unknown biochemical mechanism.

The Omega3 Fatty Acid Desaturase 3/Putative Transporter (FAD3) Family FAD3-like proteins have been known to be fatty acid desaturases for many years (Pugh and Kates 1979). Oilseed crop oils contain a variety of unsaturated fatty acids that are synthesized and regulated by fatty acid desaturases (FADs). Soltani Gishini et al. 2019 examined 14 FAD3 (omega3 desaturase) protein sequences from oilseeds indicating a close relationship between Brassica napus and Camelina sativa, as well as between Salvia hispanica and Perilla frutescens FAD3s, due to a high similarity in codon preferences in codon usage clusters and the phylogenetic tree. The cis-acting elements showed that the seed-specific promoter region of BnFAD3 contains the critical conserved boxes (HSE and ABRE), which are involved in responsiveness to heat stress and abscisic acid. These boxes may increase cold acclimation as well as tolerance to drought and high salinity. Omega(omega)3 desaturases contain a Skn-1 motif which is a cis-acting regulatory element required for endosperm development. It was found that BnFAD3 is a transmembrane protein, probably wit h6 TMSs, that can convert omega6 to omega3 fatty acids and may simultaneously act as a potassium ion channel in the ER.